L-cysteine hydrogen-sulfide-lyase (deaminating; pyruvate-forming)
KEGG reaction R00782

Equation
L-Cysteine + H2O <=> Hydrogen sulfide + Pyruvate + Ammonia

Compounds
  H2O (C00001, H2O)
  Ammonia (C00014, NH3)
  Pyruvate (C00022, C3H4O3)
  L-Cysteine (C00097, C3H7NO2S)
  Hydrogen sulfide (C00283, H2S)

Substrate-product pairs
  Pyruvate / L-Cysteine (RC00382)
  L-Cysteine / Hydrogen sulfide (RC02814)

Pathways
  Cysteine and methionine metabolism (map00270)
  Metabolic pathways (map01100)

Enzymes
  cystathionine gamma-lyase (EC 4.4.1.1)
  cysteine-S-conjugate beta-lyase (EC 4.4.1.13)
  L-cysteine desulfidase (EC 4.4.1.28)

Orthologs
  kynurenine---oxoglutarate transaminase / cysteine-S-conjugate beta-lyase / glutamine---phenylpyruvate transaminase (CCBL, K00816): human KYAT3, KYAT1
  cystathionine gamma-lyase (CTH, K01758): human CTH; budding yeast CYS3
  cysteine-S-conjugate beta-lyase (metC, K01760): budding yeast IRC7, STR3; Arabidopsis CBL; E. coli metC
  cysteine-S-conjugate beta-lyase (patB, malY, K14155): E. coli malY
  cystathionine gamma-lyase / homocysteine desulfhydrase (mccB, K17217)
  L-cysteine desulfidase (K20021)
  L-cysteine desulfhydrase (LCD, K22207): Arabidopsis LCD, AT5G26600
  L-cysteine desulfidase (cds1, K28981)

Cross-references
  RHEA: 24934
